Organism: Homo sapiens
Source: DGIdb, category

Members (162):
1. ADA2, AGT, AMBN, AMELX, AMH, ANGPTL3, AREG, ARTN, BDNF, BMP1, BMP10, BMP15, BMP2, BMP3, BMP4, BMP5, BMP6, BMP7, BMP8A, BMP8B, BTC, CCN3, CCN6, CD320, CDNF, CLCF1, CLEC11A, CNTF, CRIPTO, CRIPTO3, CSF1, CSF2, CSF3, CSH1, CSH2, CSHL1, CSPG5, CXCL1, CXCL12, DKK1, EFEMP1, EGF, ENDOU, EPGN, EREG, F2, FGF1, FGF10, FGF11, FGF12
2. FGF13, FGF14, FGF16, FGF17, FGF18, FGF19, FGF2, FGF20, FGF21, FGF22, FGF23, FGF3, FGF4, FGF5, FGF6, FGF7, FGF8, FGF9, GDF1, GDF10, GDF11, GDF15, GDF2, GDF3, GDF5, GDF6, GDF7, GDF9, GDNF, GFER, GH1, GH2, GKN1, GMFB, GMFG, GPI, GRN, HBEGF, HDGF, HDGFL3, HGF, IGF1, IGF2, IL10, IL11, IL12A, IL12B, IL2, IL3, IL34
3. IL4, IL5, IL6, IL7, IL9, INHA, INHBA, INHBB, INHBC, INHBE, JAG1, JAG2, KITLG, LACRT, LEFTY1, LEFTY2, LIF, MACC1, MANF, MDK, MIA, MSTN, NENF, NGF, NODAL, NRG1, NRG2, NRG3, NRG4, NRTN, NTF3, NTF4, OGN, OSGIN1, OSGIN2, OSM, PDGFA, PDGFB, PDGFC, PDGFD, PGF, PPBP, PROK1, PSPN, PTN, RABEP1, RABEP2, REG1A, TFF1, TGFA
4. TGFB1, TGFB2, TGFB3, THBS4, THPO, TIMP1, TYMP, VEGFA, VEGFB, VEGFC, VEGFD, VGF

Category: GROWTH FACTOR